The CO2 Concentrating and Photorespiratory Pathways in the C3-C4 Intermediate Species F
Evolution of C4 Photosynthesis in the Genus Flaveria: How Many and Which Genes Does It Take to Make C4?. Udo Gowik, et al. Plant Cell. 2011 Jun;23(6):2087-2105. PMC3160039, F7

Schematic of the CO2 Concentrating and Photorespiratory Pathways in the C3-C4 Intermediate Species F. ramosissima.Three distinct CO2 concentrating mechanisms, the NADP-ME type (green), the NAD-ME type (blue) C4pathway, and the photorespiratory Gly shuttle (orange), operate in parallel in this C3-C4 intermediate. F. ramosissima, with a working C4cycle, can compensate for the massive ammonia imbalance introduced by the photorespiratory CO2 pump, by adjusting the ratios of the transport metabolites Ala/pyruvate and Asp/malate.
